Relations of Homo sapiens TRIM61 in Comparative Toxicogenomics Database, through Pathway Commons

TRIM61 is affected by amiodarone [PMID 19774075]; benzo[a]pyrene [PMID 27901495]; cisplatin [PMID 27392435]; hydralazine [PMID 17183730]; methyl methanesulfonate [PMID 23649840]; tunicamycin [PMID 29453283]; valproic acid [PMID 17183730, 29154799].